Vmn1r42 (MGI:MGI:2148511)
Organism: Mus musculus
Type: Gene Ontology causal activity model

Annotated activities:
- Vmn1r42 acts causally upstream of or within sensory perception of chemical stimulus [PMID 11116090]
- Vmn1r42 has signaling receptor activity [PMID 11116090]